SynGO synapse annotation of Nrxn1
GO-CAM causal activity model. Organism: Mus musculus.
Rationale: The authors investigated a transgenic mouse line expressing Neurexin 1-alpha with an extracellular HRP tag. Functionality of this transgene was shown by rescue of Neurexin triple KO phenotypes in Zhang et al. J Neurosci. 2005, 25:4330-42. PMID: 15858059 Fig. 4 shows that Neurexin 1-alpha labeling was observed mainly in the ER and at presynaptic terminals. Labeling included the presynaptic plasma membrane but was also present at presynaptic vesicular structures. 22/6/2017 Pim - The "intergral component of ..." part of the selected term was derived from the transmembrane domain(s) of the protein.. Experimental description: transgenic mouse line expressing Neurexin 1-alpha with an internal horseradish peroxidase (HRP) epitope tag
Gene products: Nrxn1

Annotated activities:
1. activity of Nrxn1 [PMID 19036990]
   occurs in: presynaptic membrane (part of Schaffer collateral - CA1 synapse) [PMID 19036990]
2. activity of Nrxn1 [PMID 19036990]
   occurs in: presynaptic membrane (part of glutamatergic synapse (part of hippocampal formation)) [PMID 19036990]